Suggested anticancer molecular mechanisms of sulforaphane
Synergic Role of Dietary Bioactive Compounds in Breast Cancer Chemoprevention and Combination Therapies. Marisabel Mecca, et al. Nutrients. 2024 Jun;16(12). PMC11206589, F3

Suggested anticancer molecular mechanisms of sulforaphane. It induces () cytotoxicity and reduces () cancer cells proliferation primarily by (I) modulating the expression of genes crucial for cell differentiation and proliferation via the phosphatase and tensin homolog (PTEN), phosphoinositide 3-kinases (PI3K), and serine/threonine protein kinase (AKT) signaling pathways; via inhibitors of nuclear factor-kappa-B kinase subunit alpha and beta (IKK-α,β) and nuclear factor-kappa-B (NF-κB), inhibiting () DNA methyltransferases (DNMTs) and histone deacetylases (HDACs); and via nuclear factor erythroid 2-related factor 2 (NRF2) by binding antioxidant response elements (AREs); (II) inducing cell death by apoptosis via Bcl-2-associated X (Bax); B-cell lymphoma 2 (Bcl-2); cytochrome complex (Cyt C); caspases 8, 9, and 3; and by autophagy via microtubule-associated protein light chain 3 I,II (LC3 I,II); (III) blocking the cell cycle by inhibiting cyclins D, A, and B through the activation of p21 and p27; (IV) having an immunomodulatory effect by reducing the production of IL-1β, IL-4, IL-6 (interleukin), interferon-gamma (IFN-γ), and tumor necrosis factor (TNF-α) and via the proteolytic cleavage of clusters of differentiation 44 (CD44); and (V) reducing inflammation by inhibiting cycloox-ygenase-2 (COX-2), prostaglandin E2 (PGE2), vascular endothelial growth factor (VEGF), and platelet-derived growth factor (PDGF). Created with BioRender.com. “https://app.biorender.com/illustrations/661e36e12bb8f001aab26646 (accessed on 16 April 2024)”

Possible Homo sapiens genes, matched automatically to the figure's text: BAX, CD44, PTEN, CDK4, CDK6, CDK2, CAT, GCLC, IL1B
